7-benzyloxyquinoline
Mus musculus, Comparative Toxicogenomics Database, MeSH C065956

Effects on cell and tissue processes:
- NR1I3 gene mutant form inhibits the reaction [[Phenobarbital results in increased oxidative demethylation] which results in increased oxidation of 7-benzyloxyquinoline], in Liver (PMID 28218408)
- NR1I3 gene mutant form inhibits the reaction [[Toxaphene results in increased oxidative demethylation] which results in increased oxidation of 7-benzyloxyquinoline], in Liver (PMID 28218408)
- [Phenobarbital results in increased oxidative demethylation] which results in increased oxidation of 7-benzyloxyquinoline, in Liver (PMID 28218408)
- [Toxaphene results in increased oxidative demethylation] which results in increased oxidation of 7-benzyloxyquinoline, in Liver (PMID 28218408)
